Pathway figure: A conserved insulin signaling pathway in C
Paper: Intracellular protein glycosylation modulates insulin mediated lifespan in C. elegans. Mohammad M. Rahman, et al. Aging (Albany NY). 2010 Oct;2(10):678-690. PMC2993798, Figure 6
Possible Homo sapiens genes, matched automatically to the figure's text: INSR, PDK1, AKT1, SGK1

Caption: A conserved insulin signaling pathway in C. elegans regulates numerous functions including stress response, metabolism, dauer formation, and reproductive development by restricting the nuclear localization of the DAF-16/FoxO transcription factor upon nutrient availability []. Upon ligand binding (top panel), the insulin-like receptor DAF-2 activates the AGE-1 PI3 kinase that facilitates the activation of PDK-1 and AKT-1. AKT-1-mediated phosphorylation sequesters DAF-16 in the cytoplasm. In the absence of PI3K/AKT signaling (bottom panel) DAF-16 enters the nucleus and regulates the expression of target genes to mediate numerous DAF-16 dependent processes, including those listed.
